# KLF8
Type: protein
Organism: Homo sapiens
Identifier: O95600
Protein name: Krueppel-like factor 8

Curated causal relations that act on it:
1. KLF1 (Krueppel-like factor 1) increases the expression of KLF8 by transcriptional regulation.
  Evidence (PMID 18687676; Mus musculus, liver): Here we report that Klf8 is repressed by Klf3 in vivo and is up-regulated by Klf1. Transcript analysis indicates that Klf8 has two promoters, both containing multiple CACCC elements. Transactivation assays and chromatin immunoprecipitation experiments indicate that Klf3 represses Klf8 directly and that Klf1 activates Klf8 directly.
2. KLF3 (Krueppel-like factor 3) represses the expression of KLF8 by transcriptional regulation.
  Evidence (PMID 18687676; Mus musculus, liver): Here we report that Klf8 is repressed by Klf3 in vivo and is up-regulated by Klf1. Transcript analysis indicates that Klf8 has two promoters, both containing multiple CACCC elements. Transactivation assays and chromatin immunoprecipitation experiments indicate that Klf3 represses Klf8 directly and that Klf1 activates Klf8 directly.